Importance of Sclerostin as Bone-Muscle Mediator Crosstalk
Importance of Sclerostin as Bone-Muscle Mediator Crosstalk. I Gusti Putu Suka Aryana, et al. Ann Geriatr Med Res. 2022 Jun;26(2):72-82. PMC9271392, F3

Activation (right): Wnt protein binds to the LRP5/6 receptor and the Frizzled co-receptor to activate signalling pathways. With the help of protein complexes with Disheveled (Dsh), Axin, and Adenomatous Polyposis coli, this receptor complex inhibits the phosphorylation of β-catenin (APC) causing β-catenin accumulation in the cytoplasm and translocated to the nucleus. Inactivation pathway (left): sclerostin will inhibit Wnt signalling pathway causing dissociation of LRP 5/6 complex and frizzled receptor.,,,) LRP, lipoprotein receptor-related protein; GSK3, glycogen synthase kinase 3; APC, adenomatous polyposis coli; Dsh, disheveled.

Automatic matches of the figure's words to Homo sapiens gene names (unchecked): LRP6, LRP5, APC, CTNNB1, CS
Automatic matches of the figure's words to Mus musculus gene names (unchecked): Lrp6, Lrp5, Apc, Ctnnb1, Cs
